A KEGG ortholog group

Functional classification
- KEGG Orthology (KO) > Brite Hierarchies > Protein families: signaling and cellular processes > Proteoglycans
- KEGG Orthology (KO) > Brite Hierarchies > Protein families: signaling and cellular processes > Glycosylphosphatidylinositol (GPI)-anchored proteins
- Proteoglycans > Cell surface proteoglycans > Glypican family (GPI-anchored HSPG)
- Glycosylphosphatidylinositol (GPI)-anchored proteins > Others

Name of this ortholog: glypican 5
KEGG ortholog K08111
Symbol: GPC5

Genes in model organisms
- Homo sapiens (human): GPC5
- Mus musculus (house mouse): Gpc5
- Rattus norvegicus (rat): Gpc5
- Danio rerio (zebrafish): gpc5c, gpc5b, gpc5a

References
- Veugelers M et al. Characterization of glypican-5 and chromosomal localization of human GPC5, a new member of the glypican gene family. Genomics 40:24-30 (1997) PMID:9070915
